The Peptide-based MacroMolecular Carrier (PbMMC) Family (TC 2.B.145)
============================================================

Transporter Classification Database family. Class 2: Electrochemical Potential-driven Transporters; subclass 2.B: Nonribosomally synthesized porters.

The Peptide-based MacroMolecular Carrier (PbMMC) Family Peptides have been applied for the transport of biologically relevant molecules across bilayers (see Pérez-Pérez et al. 2025 for the summary of details and references). Amphiphilic peptides can function as supramolecular carriers for the transport of a wide range of molecular and biomolecular cargos. Cationic amphiphilic peptides, either alone or in combination with lipids or organic polymers, have been applied as suitable templates for the complexation and transport of nucleic acid cargos. The hydrophobic enhancement of a dimer of the TAT peptide drives the cytosolic delivery of functional biomolecules in vitro and in vivo. Arginine-rich peptides have been validated as efficient carriers for proteins in living cells, and polyarginines and peptides derived from a segment of the HIV-1 TAT peptide can adhere to cell membranes and enhance different energy-dependent uptake pathways (e.g., macropinocytosis). Therefore, attenuated cationic lytic peptides have been designed to enhance macromolecular delivery, taking advantage of these types of active mechanisms. Endosome-disruptive cytosolic peptides can also be engineered to trigger the endosomal escape of proteins and antibodies with minimal toxicity. Dynamic covalent modification (e.g., hydrazone) have been used to modify peptide sequences and obtain transient amphiphilic carriers for the efficient and nontoxic delivery of different nucleic acids and proteins. Liquid droplets from designed amphiphilic peptide sequences have also been shown to enable the efficient transport of a broad range of biomolecular cargos (Pérez-Pérez et al. 2025).